Variant: PIGB deficiency
KEGG variant 9488v1, Homo sapiens
Type: Loss of function
Gene: PIGB  phosphatidylinositol glycan anchor biosynthesis class B

## Variations
  mutations; OmimVar: 604122

## Networks
  GPI-anchor biosynthesis (nt06018)

## Diseases
  Inherited glycosylphosphatidylinositol deficiencies (H01489)

## References
  Murakami Y et al. Mutations in PIGB Cause an Inherited GPI Biosynthesis Defect with an Axonal Neuropathy and Metabolic Abnormality in Severe Cases. Am J Hum Genet 105:384-394 (2019) doi:10.1016/j.ajhg.2019.05.019
